MexJ probable RND efflux membrane fusion protein precursor (mexJ, PA3677)

Organism: Pseudomonas aeruginosa PAO1
Location: Cytoplasmic Membrane
General function: transmembrane transport, response to antibiotic

Gene Ontology:
Component: membrane
Process: transmembrane transport; response to antibiotic